Ortholog: nicotinamidase
KEGG ortholog K01440
Symbol: PNC1
EC: 3.5.1.19

## Reactions catalysed
* Nicotinamide + H2O <=> Nicotinate + Ammonia (R01268)

## Pathways
* Nicotinate and nicotinamide metabolism (map00760)
* Metabolic pathways (map01100)
* Biosynthesis of cofactors (map01240)
* Peroxisome - yeast (map04149)
* Longevity regulating pathway - multiple species (map04213)

## Functional classification
* Enzymes > 3. Hydrolases > 3.5  Acting on carbon-nitrogen bonds, other than peptide bonds > 3.5.1  In linear amides > 3.5.1.19  nicotinamidase

## Genes in model organisms
* Saccharomyces cerevisiae (budding yeast): PNC1

## Cross-references
* COG: COG1335
* GO: 0008936

## References
* Ghislain M et al. Identification and functional analysis of the Saccharomyces cerevisiae nicotinamidase gene, PNC1. Yeast 19:215-24 (2002) doi:10.1002/yea.810
* Anderson RM et al. Nicotinamide and PNC1 govern lifespan extension by calorie restriction in Saccharomyces cerevisiae. Nature 423:181-5 (2003) doi:10.1038/nature01578
